MNXR196996: reaction in the MetaNetX namespace

Reaction: diphosphate (MNXM11) + shinorine (MNXM1368603) + 2 H(+) (MNXM1) + AMP (MNXM728294) = mycosporine glycine (MNXM163851) + ATP (MNXM3) + L-serine (MNXM737787)
Mass and charge balanced.
Compounds:
- diphosphate (MNXM11; chebi:33019), HO7P2, charge -3, SMILES [H]OP(=O)([O-])OP(=O)([O-])[O-]
- shinorine (MNXM1368603; seedM:cpd32003), C13H18N2O8, charge -2, SMILES COC1=C(N[C@@H](CO)C(=O)[O-])C[C@](O)(CO)CC1=NCC(=O)[O-]
- H(+) (MNXM1; mnx:PROTON), H, charge 1, SMILES [H+]
- AMP (MNXM728294; chebi:456215), C10H12N5O7P, charge -2, SMILES NC1=NC=NC2=C1N=CN2[C@@H]1O[C@H](COP(=O)([O-])[O-])[C@@H](O)[C@H]1O
- mycosporine glycine (MNXM163851; metacycM:CPD-18777), C10H14NO6, charge -1, SMILES COC1=C(NCC(=O)[O-])C[C@@](O)(CO)CC1=O
- ATP (MNXM3; chebi:30616), C10H12N5O13P3, charge -4, SMILES NC1=NC=NC2=C1N=CN2[C@@H]1O[C@H](COP(=O)([O-])OP(=O)([O-])OP(=O)([O-])[O-])[C@@H](O)[C@H]1O
- L-serine (MNXM737787; chebi:33384), C3H7NO3, charge 0, SMILES [NH3+][C@@H](CO)C(=O)[O-]

The same reaction in each source database:
- ModelSEED rxn48262: ATP + L-Serine + mycosporine glycine = PPi + AMP + 3 H+ + shinorine
